Pathway: 2-deoxy-D-ribose 1-phosphate degradation
Organism: Escherichia coli O6:K15:H31 (strain 536 / UPEC)

Class: Carbohydrate degradation

Sub-pathway: D-glyceraldehyde 3-phosphate and acetaldehyde from 2-deoxy-alpha-D-ribose 1-phosphate
Step 1 of 2: Phosphopentomutase, gene deoB (ECP_4767), UniProt Q0T8T0, EC 5.4.2.7
  2-deoxy-alpha-D-ribose 1-phosphate = 2-deoxy-D-ribose 5-phosphate [RHEA:27658]
  alpha-D-ribose 1-phosphate = D-ribose 5-phosphate [RHEA:18793]
  Cofactors: Mn(2+)
  Location: Cytoplasm
  Function: Isomerase that catalyzes the conversion of deoxy-ribose 1-phosphate (dRib-1-P) and ribose 1-phosphate (Rib-1-P) to deoxy-ribose 5-phosphate (dRib-5-P) and ribose 5-phosphate (Rib-5-P), respectively.
  Evidence for the pathway: by sequence model
Step 2 of 2: Deoxyribose-phosphate aldolase, gene deoC (ECP_4765), UniProt Q0T8T2, EC 4.1.2.4
  2-deoxy-D-ribose 5-phosphate = D-glyceraldehyde 3-phosphate + acetaldehyde [RHEA:12821]
  Location: Cytoplasm
  Function: Catalyzes a reversible aldol reaction between acetaldehyde and D-glyceraldehyde 3-phosphate to generate 2-deoxy-D-ribose 5-phosphate.
  Evidence for the pathway: by sequence model
